unc45a (ZFIN:ZDB-GENE-050417-158)
Organism: Danio rerio
Type: Gene Ontology causal activity model

Annotated activities:
- unc45a acts causally upstream of or within blood circulation [mutant phenotype: PMID 9007249]
- unc45a acts causally upstream of or within blood vessel morphogenesis [mutant phenotype: PMID 18462713]
- unc45a acts causally upstream of or within angiogenesis [mutant phenotype: PMID 18462713]
- unc45a acts causally upstream of or within cartilage development [mutant phenotype: PMID 18462713]